Complex: ARRB2-S1PR1 complex
Species: Homo sapiens
Database: CORUM
Description: Exposure of HUVECs to ApoM(+)HDL-S1P, but not to albumin-S1P, promoted the formation of a cell surface S1P1-beta-arrestin 2 complex and attenuated the ability of the proinflammatory cytokine TNF to activate NF-kappaB and increase ICAM-1 abundance.
Synonyms: S1P1-ARRB2 complex, ApoM(+)HDL-S1P stimulated; S1PR1–beta-arrestin 2 complex, ApoM(+)HDL-S1P stimulated
Functions: G protein-coupled receptor signaling pathway; receptor internalization; regulation of signal transduction by receptor internalization; negative regulation of canonical NF-kappaB signal transduction; negative regulation of inflammatory response
Disease: Mouse endothelial S1P1 acted as an anti-inflammatory and anti-atherosclerotic GPCR (G protein-coupled receptor) in vivo.
Cell line: HUVECs (Human umbilical vein endothelial cells)
Purification: coimmunoprecipitation
Reference: PMID 26268607

Subunits (2):
- ARRB2 (arrestin beta 2): Beta-arrestin-2
- S1PR1 (sphingosine-1-phosphate receptor 1): Sphingosine 1-phosphate receptor 1
